(-)-Glyceollin II (cpd07311) in ModelSEED biochemistry

formula C20H18O5, charge 0, mass 338.0; SMILES CC1(C)C=Cc2cc3c(cc2O1)OC[C@@]1(O)c2ccc(O)cc2O[C@@H]31; InChIKey DDJVLBCETGUEBO-AZUAARDMSA-N

Synonyms: (7S,12aS)-3,3-dimethyl-3H,7H-[1]benzofuro[3,2-c]pyrano[3,2-g]chromene-7a,10(12aH)-diol; glyceollin II

KEGG C10422; MetaCyc CPD-4406; ChEBI 52127

Formed in:
- NADPH + O2 + H+ + Glyceocarpin => 2 H2O + NADP + (-)-Glyceollin II (rxn04974, EC 1.14.13.85)
- O2 + Glyceocarpin + Reduced flavin <=> 2 H2O + H+ + (-)-Glyceollin II + Flavin (rxn45835)
- O2 + Glyceocarpin + reduced [NADPH--hemoprotein reductase] <=> 2 H2O + H+ + (-)-Glyceollin II + oxidized [NADPH--hemoprotein reductase] (rxn49737)